Pathway: fatty acid biosynthesis
Organism: Streptococcus pyogenes serotype M3 (strain ATCC BAA-595 / MGAS315)

Class: Lipid metabolism

Member: Acyl carrier protein, gene acpP (SpyM3_1526), UniProt P0CZ48
  Location: Cytoplasm
  Function: Carrier of the growing fatty acid chain in fatty acid biosynthesis.
  Evidence for the pathway: by sequence model
Member: Beta-ketoacyl-[acyl-carrier-protein] synthase III, gene fabH (SpyM3_1527), UniProt P0DB00, EC 2.3.1.180
  malonyl-[ACP] + acetyl-CoA + H(+) = 3-oxobutanoyl-[ACP] + CO2 + CoA [RHEA:12080]
  Location: Cytoplasm
  Function: Catalyzes the condensation reaction of fatty acid synthesis by the addition to an acyl acceptor of two carbons from malonyl-ACP. Catalyzes the first condensation reaction which initiates fatty acid synthesis and may therefore play a role in governing the total rate of fatty acid production. Possesses both acetoacetyl-ACP synthase and acetyl transacylase activities. Its substrate specificity determines the biosynthesis of branched-chain and/or straight-chain of fatty acids.
  Evidence for the pathway: by sequence model
